Curated chemical-gene interactions, Comparative Toxicogenomics Database
Organism: Homo sapiens

The compound results in increased expression of mRNA:
- GCLC, HMOX1, NFE2L2, NQO1, SRXN1 (PMID 35842135)

The compound results in increased expression of protein:
- NFE2L2 (PMID 35842135)

Interactions in context:
- ACYP2 gene SNP affects the susceptibility to the compound (PMID 25622337)
- ANO4 gene SNP affects the susceptibility to the compound (PMID 25622337)
- CNTN3 gene SNP affects the susceptibility to the compound (PMID 25622337)
- NFE2L2 protein affects the susceptibility to the compound (PMID 35842135)
- TRPM4 gene SNP affects the susceptibility to the compound (PMID 25622337)

Effects on cell and tissue processes:
- the compound results in decreased cellular metabolic process, in HaCaT Cells (PMID 35842135)
- NFE2L2 protein affects the reaction [the compound results in decreased cellular metabolic process], in HaCaT Cells (PMID 35842135)
- the compound affects glutathione metabolic process, in HaCaT Cells (PMID 35842135)
- [the compound affects glutathione metabolic process] which affects the abundance of Glutathione, in HaCaT Cells (PMID 35842135)
- the compound affects reactive oxygen species metabolic process, in HaCaT Cells, Intracellular Space (PMID 35842135)
- [the compound affects reactive oxygen species metabolic process] which affects the abundance of Reactive Oxygen Species, in HaCaT Cells, Intracellular Space (PMID 35842135)

Compound: dichloroacetonitrile (MeSH C051716)
